# 3-Hydroxy-OPC8-CoA + NAD+ <=> 3-Oxo-OPC8-CoA + NADH + H+
KEGG reaction R07890

Equation:
3-Hydroxy-OPC8-CoA + NAD+ <=> 3-Oxo-OPC8-CoA + NADH + H+

Compounds:
  NAD+ (C00003, C21H28N7O14P2)
  NADH (C00004, C21H29N7O14P2)
  H+ (C00080, H)
  3-Hydroxy-OPC8-CoA (C16329, C39H64N7O19P3S)
  3-Oxo-OPC8-CoA (C16330, C39H62N7O19P3S)

Substrate-product pairs:
  NAD+ / NADH (RC00001)
  3-Hydroxy-OPC8-CoA / 3-Oxo-OPC8-CoA (RC00029)

Pathways:
  alpha-Linolenic acid metabolism (map00592)
  Metabolic pathways (map01100)
  Biosynthesis of secondary metabolites (map01110)

Modules:
  Jasmonic acid biosynthesis (M00113)

Enzymes:
  long-chain-3-hydroxyacyl-CoA dehydrogenase (EC 1.1.1.211)
  3-hydroxyacyl-CoA dehydrogenase (EC 1.1.1.35)

Orthologs:
  enoyl-CoA hydratase/3-hydroxyacyl-CoA dehydrogenase (MFP2, K10527): Arabidopsis MFP2, AIM1
